Organism: Bartonella tribocorum (strain DSM 28219 / CCUG 45778 / CIP 105476 / IBS 506)

Sub-pathway: AMP from ADP
Step 1 of 1: Adenylate kinase, gene adk (BT_1497), UniProt A9IVZ9, EC 2.7.4.3
  AMP + ATP = 2 ADP [RHEA:12973]
  Location: Cytoplasm
  Function: Catalyzes the reversible transfer of the terminal phosphate group between ATP and AMP. Plays an important role in cellular energy homeostasis and in adenine nucleotide metabolism.
  Evidence for the pathway: by sequence model

Pathway: AMP biosynthesis via salvage pathway (purine metabolism) in Bartonella tribocorum (strain DSM 28219 / CCUG 45778 / CIP 105476 / IBS 506).
